Relations of Homo sapiens IRS4 in PhosphoSitePlus, through Pathway Commons

IRS4 has its phosphorylation controlled by CSNK1G2 [PMID 19413330, 30026872]; FER [PMID 15316024, 19410646, 19658100, 22496350, 27184836, 27251275 and 1 more]; IGF1R [PMID 15316024, 19410646, 19658100, 22496350, 27184836, 27251275 and 1 more].
IRS4 has its state changed by IGF1R [PMID 7876259, 8530377, 9003010, 9553137, 9832424, 9852124 and 12 more].